# GATOR2 complex
Organism: Homo sapiens
Complex Portal accession: CPX-6227
Assembly: Heterohexadecamer

Functions as an activator of the amino acid-sensing branch of the mTORC1 pathway. Indirectly activates mTORC1 (CPX-503) through the inhibition of the GATOR1 complex (CPX-6226).

Properties: Adopts a large (1.1 MDa), two-fold symmetric, cage-like architecture, supported by an octagonal scaffold with eight pairs of protruding WD40 beta-propellers. The MIOS and WDR24 beta-propellers enable GATOR2 to receive inputs from the cytosolic amino acid sensors by binding to the arginine sensor CASTOR1 (Q8WTX7) and the leucine sensor SESN2 (P58004) respectively whereas the WDR24 and WDR59 propellers transduce amino acid availability to mTORC1 through interactions with GATOR1 and KICSTOR (CPX-6229).

Gene Ontology: negative regulation of TORC1 signaling (GO:1904262); positive regulation of TORC1 signaling (GO:1904263); GATOR2 complex (GO:0061700)

Components:
1. SEC13 (Protein SEC13 homolog, UniProt P55735), 2 copies
2. WDR59 (GATOR2 complex protein WDR59, UniProt Q6PJI9), 2 copies
3. SEH1L (Nucleoporin SEH1, UniProt Q96EE3), 6 copies
4. WDR24 (GATOR2 complex protein WDR24, UniProt Q96S15), 2 copies
5. MIOS (GATOR2 complex protein MIOS, UniProt Q9NXC5), 4 copies

Reactome: R-HSA-9638227
PDB structures: 7uhy
Evidence: physical interaction evidence used in manual assertion (ECO:0000353); emdb:EMD-26519
References: PMID 23723238